accA3-MTCY71.20 (Biotin-dependent acyl-coenzyme A carboxylase alpha3 subunit, P96890, P9WQH7), Mycobacterium tuberculosis H37Rv

Lipid metabolism enzyme curated in SwissLipids (SLC:000000031). Curated reactions: 3.

- ATP + tetracosanoyl-CoA + bicarbonate => ADP + phosphate + 2-carboxytetracosanoyl-CoA + H+ [RHEA:43665]
- acetyl-CoA + ATP + bicarbonate => ADP + phosphate + malonyl-CoA + H+ [RHEA:11309]
- ATP + propionyl-CoA + bicarbonate => methylmalonyl-CoA + H+ + ADP + phosphate [RHEA:43661]